CNOT7: pathway-derived functional interactions
Reactome functional interaction network. Organism: Homo sapiens.

CNOT7 acts on [catalysis, same complex, shared input] EIF4A1, EIF4A2, EIF4A3, EIF4B, EIF4E, EIF4G1, PABPC1, PAIP1.
CNOT7 is acted on by [expression control] EGR1.
CNOT7 is functionally linked, without direction, to [same complex, shared input] BTG2, BTG4, PABPN1L, ZFP36L2.
CNOT7 is functionally linked, without direction, to [same complex] CNOT1, CNOT10, CNOT11, CNOT2, CNOT3, CNOT4, CNOT6, CNOT6L, CNOT9, TNKS1BP1.